PAB-dependent poly(A)-specific ribonuclease subunit 3
KEGG ortholog K12572
Symbol: PAN3

[Pathways]
RNA degradation (map03018)

[Functional classification]
KEGG Orthology (KO) > Brite Hierarchies > Protein families: genetic information processing > Messenger RNA biogenesis
Messenger RNA biogenesis > Eukaryotic type > mRNA surveillance and transport factors > mRNA cycle factors > P-body specific factors
Messenger RNA biogenesis > Eukaryotic type > mRNA degradation factors > 3'-5' decay > Pan complex

[Genes in model organisms]
Homo sapiens (human): PAN3
Mus musculus (house mouse): Pan3
Drosophila melanogaster (fruit fly): PAN3
Caenorhabditis elegans (nematode): panl-3
Saccharomyces cerevisiae (budding yeast): PAN3
Rattus norvegicus (rat): Pan3
Danio rerio (zebrafish): pan3
Schizosaccharomyces pombe (fission yeast): ppk26

[References]
Uchida N et al. Identification of a human cytoplasmic poly(A) nuclease complex stimulated by poly(A)-binding protein. J Biol Chem 279:1383-91 (2004) PMID:14583602
